Target: PHOSPHO2
Organism: Homo sapiens
Identifier: Q8TCD6
Protein name: Pyridoxal phosphate phosphatase PHOSPHO2

Regulation collected from pathway and interaction resources:
- E2F4 (Transcription factor E2F4) regulates transcription of PHOSPHO2 [HTRIdb; PMID 17531812]
- Binding partners, no direction known: NAB2 [HuRI, IntAct; PMID 25416956, 32296183]

Intercellular roles and location: intracellular